A compound

[Properties]
- Formula: C27H28ClFN2OS
- Exact mass: 482.1595
- Mol weight: 483.0404

This compound is SSR 125543.
KEGG compound C14129

[Cross-references]
- CAS: 752253-39-7
- PubChem: 7846943
- ChEBI: 34969
- ChEMBL: CHEMBL291657
- NIKKAJI: J2.788.046K
